MNXR191879: violaxanthin de-epoxidase

Reaction: 2 L-dehydroascorbate + all-trans-zeaxanthin + 2 H2O = 2 L-ascorbate + all-trans-violaxanthin
Mass and charge balanced.
EC numbers: 1.23.5.1 (violaxanthin de-epoxidase)

The same reaction in each source database:
- MetaCyc RXN-13185: violaxanthin + 2 L-ascorbate => zeaxanthin + 2 dehydroascorbate + 2 H2O
- Rhea 32371: all-trans-violaxanthin + 2 L-ascorbate = all-trans-zeaxanthin + 2 L-dehydroascorbate + 2 H2O
